Pathway figure: cAMP-PKA pathway
Paper: The Impact of Vitamin D in the Treatment of Essential Hypertension. Christian Legarth, et al. Int J Mol Sci. 2018 Feb;19(2):455. PMC5855677, F3

Caption: cAMP-PKA pathway. (a) Signalling in a juxtaglomerular cell in absence of 1,25(OH)2-vitamin D3; (b) Signalling in presence of 1,25(OH)2-vitamin D3. cAMP: cyclic adenosine monophosphate, CBP: CREB-binding protein, CRE: cAMP-dependent response element, CREB: cAMP response element-binding protein, GαS: GS-protein alpha subunit, P: phosphate, PKA: protein kinase A, Pol II: RNA polymerase II, VDR: vitamin D receptor. The “+” stands for “JG in presence of”.
